ent-kaur-16-ene + 6 reduced [2Fe-2S]-[ferredoxin] + 3 O2 + 5 H(+) = ent-kaur-16-en-19-oate + 6 oxidized [2Fe-2S]-[ferredoxin] + 4 H2O
Rhea reaction RHEA:61532

Left side:
- ent-kaur-16-ene [ent-kaurene]: CHEBI:15415; formula C20H32, charge 0; SMILES C=C1C[C@@]23CC[C@@H]4C(C)(C)CCC[C@@]4(C)[C@@H]2CC[C@@H]1C3
- 6 x reduced [2Fe-2S]-[ferredoxin]: GENERIC:10001; reactive part [2Fe-2S](1+) (CHEBI:33738)
- 3 x O2 [dioxygen]: CHEBI:15379; formula O2, charge 0; SMILES O=O
- 5 x H(+) [hydron]: CHEBI:15378; formula H, charge 1; SMILES [H+]
Right side:
- ent-kaur-16-en-19-oate: CHEBI:57297; formula C20H29O2, charge -1; SMILES C=C1C[C@@]23CC[C@H]4[C@@](C)(CCC[C@@]4(C)C(=O)[O-])[C@@H]2CC[C@@H]1C3
- 6 x oxidized [2Fe-2S]-[ferredoxin]: GENERIC:10000; reactive part [2Fe-2S](2+) (CHEBI:33737)
- 4 x H2O [water]: CHEBI:15377; formula H2O, charge 0; SMILES O
Reaction SMILES (left to right): [H][C@@]12CC[C@@H]3C[C@@]1(CC[C@]1([H])C(C)(C)CCC[C@@]21C)CC3=C.S1[Fe]S[Fe+]1.S1[Fe]S[Fe+]1.S1[Fe]S[Fe+]1.S1[Fe]S[Fe+]1.S1[Fe]S[Fe+]1.S1[Fe]S[Fe+]1.O=O.O=O.O=O.[H+].[H+].[H+].[H+].[H+]>>[H][C@]12CC[C@]34CC(=C)[C@H](CC[C@@]3([H])[C@]1(C)CCC[C@@]2(C)C(=O)[O-])C4.S1[Fe+]S[Fe+]1.S1[Fe+]S[Fe+]1.S1[Fe+]S[Fe+]1.S1[Fe+]S[Fe+]1.S1[Fe+]S[Fe+]1.S1[Fe+]S[Fe+]1.[H]O[H].[H]O[H].[H]O[H].[H]O[H]
Status: approved, chemically balanced.
Comment: Multi-step reaction: RHEA:61536 + RHEA:61540 + RHEA:61544

Literature: PMID:27842068, PMID:28858359
